pathway: Various types of N-glycan biosynthesis

ModelSEED model template for mycobacteria. Each reaction is followed by the functional roles that bring it into a model.

UDP-xylose + (GlcNAc)4(Man)3(Asn)1 <=> UDP + (GlcNAc)4(Man)3(Xyl)1(Asn)1 (rxn31714; gapfilling)